Transport systems of one family in the Transporter Classification Database (Ribosomally synthesized protein/peptide toxins/agonists that target channels and carriers).

Con-ikot-ikot conotoxin of 123 aas and 1 N-terminal TMS. It exists as a dimer and inhibits AMPA receptor desensitization (Walker et al. 2009) and possibly ionotropic glutamate receptors (Robinson and Norton 2014).
  Example: Con-ikot-ikot of Conus striatus (Striated cone)
  Protein: P0CB20 - Con-ikot-ikot - Conus striatus (Striated cone) - 1 TMS - Secreted
  Structures: 4U5B, 4U5C, 4U5D, 4U5E, 4U5F, 4U5G, 4U5H

Conotoxin of 108 aas and 1 N-terminal TMS (Peng et al. 2016).
  Example: Conotoxin of Conus betulinus
  Protein: AMP44637.1 - conotoxin - Conus betulinus - 1 TMS

Conotoxin of 117 aa
  Example: Conotoxin of Conus praecellens
  Protein: ATF27581.1 - conotoxin - Conus praecellens - 1 TMS

Name of this entry: The Conotoxin Con-ikot-ikot/Conopressin/Conophysin/Conodipine (CCCCC) Family (TC 8.B.40).